Caption: Schematic representation of Osteoclast/Osteoblast/Osteocyte cross-talk mediators involved in bone remodeling. OC: osteoclast; OB: osteoblast; OT: osteocyte; blc: bone lining cell. DKK1: Dickkopf WNT signaling pathway inhibitor 1; RANKL: Receptor activator of nuclear factor kappa-Β ligand; RANK: Receptor activator of nuclear factor kappa-Β; OPG: osteoprotegerin, a RANKL decoy receptor.
Paper: Medication-Related Osteonecrosis of the Jaw (MRONJ): Are Antiresorptive Drugs the Main Culprits or Only Accomplices? The Triggering Role of Vitamin D Deficiency. Luca Dalle Carbonare, et al. Nutrients. 2021 Feb;13(2):561. PMC7915474, F1
Pathway figure: Osteoclast/Osteoblast/Osteocyte cross-talk mediators involved in bone remodeling
